MNXR162937: Tetraacyldisaccharide 4 kinase

Reaction: Lipid IV A pseudomonas 2 3 2 3 Bis beta hydroxydeca dodecayl D glucosaminyl 1 6 beta D glucosamine 1 4 bisphosphate (MNXM1093293) + ADP (MNXM40333) = Lipid A Disaccharide dode and decanoyl (MNXM1093295) + ATP (MNXM3)
Not balanced or not checked.

The same reaction in each source database:
- BiGG TDSK2 (Tetraacyldisaccharide 4 kinase): ADP C10H12N5O10P2 + H+ + Lipid IV A   pseudomonas  2 3 2 3  Bis beta hydroxydeca dodecayl  D glucosaminyl 1 6 beta D glucosamine 1 4  bisphosphate = ATP C10H12N5O13P3 + Lipid A Disaccharide  dode and decanoyl
